EC 2.7.7.27: glucose-1-phosphate adenylyltransferase (BRENDA) (part 9 of 15)
Reaction: ATP + alpha-D-glucose 1-phosphate = diphosphate + ADP-glucose

Protein in Agrobacterium tumefaciens: studied in [Preiss 1978, Ballicora 2002, Cupp-Vickery 2005, Ballicora 2004]; glgC (P39669) [Cupp-Vickery 2008]
Natural substrates and products in Agrobacterium tumefaciens: ATP + alpha-D-glucose 1-phosphate <=> diphosphate + ADP-glucose (first unique reaction in synthesis of alpha-1,4-glucosidic linkage) [Preiss 1978]; ATP + alpha-D-glucose 1-phosphate <=> diphosphate + ADP-glucose (one of the main regulatory steps in starch biosynthesis in plants) [Preiss 1978]; ATP + alpha-D-glucose 1-phosphate <=> diphosphate + ADP-glucose (major regulated step in the bacterial glycogen biosynthesis pathway) [Preiss 1978]; ATP + alpha-D-glucose 1-phosphate <=> diphosphate + ADP-glucose (key regulatory enzyme of starch biosynthesis) [Ballicora 2002]; ATP + alpha-D-glucose 1-phosphate -> diphosphate + ADP-glucose (first committed step in synthesis of ADP-glucose) [Ballicora 2004]; ATP + alpha-D-glucose 1-phosphate <=> ADP-D-glucose + diphosphate (key step in glucan synthesis, the ADPGlc PPases are highly regulated by allosteric activators and inhibitors in accord with the carbon metabolism pathways of the organism) [Cupp-Vickery 2008]
Substrates and products in Agrobacterium tumefaciens: ATP + alpha-D-glucose 1-phosphate <=> diphosphate + ADP-glucose [Preiss 1978, Ballicora 2002]; ATP + alpha-D-glucose 1-phosphate -> diphosphate + ADP-glucose [Ballicora 2004]; ATP + alpha-D-glucose 1-phosphate <=> ADP-D-glucose + diphosphate [Cupp-Vickery 2008]
Metals and ions in Agrobacterium tumefaciens: Mg2+ (requirement) [Preiss 1978, Ballicora 2002]; Mg2+ [Cupp-Vickery 2008]
Activators (+) in Agrobacterium tumefaciens: 1,6-Hexanediol bisphosphate (activation) [Preiss 1978]; 2-keto-3-deoxy phosphogluconate (activation) [Preiss 1978]; 2-oxobutyrate (slight activation, pyruvate analog) [Preiss 1978]; 3-phosphoglycerate (activation) [Preiss 1978]; 3-phosphoglycerate (pH-dependent) [Preiss 1978]; D-fructose 1,6-bisphosphate (allosteric activator) [Preiss 1978]; D-fructose 6-phosphate (activation) [Preiss 1978]; D-ribose 5-phosphate (D-fructose 6-phosphate analog) [Preiss 1978]; deoxyribose 5-phosphate (activation, D-fructose 6-phosphate analog) [Preiss 1978]; glyceraldehyde 3-phosphate [Preiss 1978]; Hydroxypyruvate (slight activation, pyruvate analog) [Preiss 1978]; NADPH [Preiss 1978]; phosphoenolpyruvate (activation) [Preiss 1978]; pyridoxal 5'-phosphate (activation) [Preiss 1978]; pyridoxal 5'-phosphate (allosteric activator) [Preiss 1978]; pyruvate (activation, kinetics) [Preiss 1978]; sedoheptulose 1,7-diphosphate (activation) [Preiss 1978]; D-fructose 1,6-bisphosphate (mainly Escherichia coli and chimeric enzyme AE containing the N-terminus of Agrobacterium tumefaciens enzyme and the C-terminus of Escherichia coli enzyme, not chimeric enzyme EA containing the N-terminus of Escherichia coli enzyme and the C-terminus of Agrobacterium tumefaciens enzyme, C-terminus of Escherichia coli is relavant for the selectivity) [Ballicora 2002]; D-fructose 6-phosphate (mainly Agrobacterium tumefaciens and chimeric enzyme AE containing the N-terminus of Agrobacterium tumefaciens enzyme and the C-terminus of Escherichia coli enzyme, not chimeric enzyme EA containing the N-terminus of Escherichia coli enzyme and the C-terminus of Agrobacterium tumefaciens enzyme) [Ballicora 2002]; pyruvate (activation of chimeric enzyme EA contains the N-terminus of Escherichia coli enzyme and the C-terminus of Agrobacterium tumefaciens enzyme with higher affinity than activation of chimeric enzyme AE contains the N-terminus of Agrobacterium tumefaciens enzyme and the C-terminus of Escherichia coli enzyme) [Ballicora 2002]; D-fructose 6-phosphate [Ballicora 2004]; phosphate [Ballicora 2004]; pyruvate [Ballicora 2004]; fructose 6-phosphate (is an allosteric activator, binds to the interface between the N- and C-terminal domains, binding structure, modelling) [Cupp-Vickery 2008]
Inhibitors (-) in Agrobacterium tumefaciens: ADP (allosteric inhibitor; not) [Preiss 1978]; AMP (allosteric inhibitor; kinetics; not) [Preiss 1978]; phosphate (allosteric inhibitor; kinetics) [Preiss 1978]; phosphoenolpyruvate (most effective in vitro, D-fructose 6-phosphate protects) [Preiss 1978]; trehalose phosphate [Preiss 1978]; AMP (comparison of inhibition of wild-type and chimeric enzymes) [Ballicora 2002]; ADP [Ballicora 2004]; AMP [Ballicora 2004]; sulfate (is a competitive inhibitor for the allosteric activator fructose 6-phosphate, binds to the interface between the N- and C-terminal domains, binding structure, modelling) [Cupp-Vickery 2008]
Ki in Agrobacterium tumefaciens: 3 mM for AMP (pH 8.0, 37°C, wild-type enzyme in presence of 0.3 mM fructose-1,6-bisphosphate) [Ballicora 2002]; 9 mM for AMP (pH 8.0, 37°C, the chimeric enzymes, AE contains the N-terminus of Agrobacterium tumefaciens enzyme and the C-terminus of Escherichia coli enzyme is slightly activated by AMP in the range of 0.1-2 mM) [Ballicora 2002]
KM in Agrobacterium tumefaciens: kinetic study [Preiss 1978]; effect of activators on substrate kinetic parameters of bacterial enzymes [Preiss 1978]; 0.086 mM for ATP (pH 8.0, 37°C, wild-type enzyme) [Ballicora 2002]; 0.155 mM for ATP (pH 8.0, 37°C, chimeric enzyme EA contains the N-terminus of Escherichia coli enzyme and the C-terminus of Agrobacterium tumefaciens enzyme) [Ballicora 2002]; 0.162 mM for ATP (pH 8.0, 37°C, chimeric enzyme AE contains the N-terminus of Agrobacterium tumefaciens enzyme and the C-terminus of Escherichia coli enzyme) [Ballicora 2002]; 0.39 mM for alpha-D-glucose 1-phosphate (pH 8.0, 37°C, chimeric enzyme EA contains the N-terminus of Escherichia coli enzyme and the C-terminus of Agrobacterium tumefaciens enzyme) [Ballicora 2002]; 0.6 mM for alpha-D-glucose 1-phosphate (pH 8.0, 37°C, wild-type enzyme) [Ballicora 2002]; 0.92 mM for alpha-D-glucose 1-phosphate (pH 8.0, 37°C, chimeric enzyme AE contains the N-terminus of Agrobacterium tumefaciens enzyme and the C-terminus of Escherichia coli enzyme) [Ballicora 2002]; wild-type and ADPGlc PPase H379R and ADPGlc PPase H379K mutant kinetics, overview [Cupp-Vickery 2008]
Specific activity in Agrobacterium tumefaciens: 27 µmol/min/mg (chimeric enzyme AE contains the N-terminus of Agrobacterium tumefaciens enzyme and the C-terminus of Escherichia coli enzyme) [Ballicora 2002]; 36 µmol/min/mg (chimeric enzyme EA contains the N-terminus of Escherichia coli enzyme and the C-terminus of Agrobacterium tumefaciens enzyme) [Ballicora 2002]; 39 µmol/min/mg (large and small subunits) [Ballicora 2002]; 129 µmol/min/mg (wild-type enzyme) [Ballicora 2002]
Source tissue in Agrobacterium tumefaciens: endosperm [Preiss 1978]; leaf [Preiss 1978]
Variants in Agrobacterium tumefaciens: construction of two chimeric enzymes, AE contains the N-terminus of Agrobacterium tumefaciens enzyme and the C-terminus of Escherichia coli enzyme and EA is the inverse construction, chimeric enzyme AE is activated by D-fructose 1,6-bisphosphate, D-fructose 6-phosphate and pyruvate, chimeric enzyme AE is only activated by pyruvate [Ballicora 2002]; H379K (site-directed mutagenesis, kinetics compared to the wild-type enzyme) [Cupp-Vickery 2008]; H379R (site-directed mutagenesis, kinetics compared to the wild-type enzyme) [Cupp-Vickery 2008]; site-directed mutagenesis of conserved glycines in this region, G20, G21, and G23, results in substantial loss of activity [Cupp-Vickery 2008]
Subunits in Agrobacterium tumefaciens: homotetramer (4 * 50000, SDS-PAGE) [Preiss 1978, Ballicora 2002]; tetramer (4 * alpha) [Ballicora 2004]; two domains: an N-terminal alpha/alpha sandwich and a C-terminal parallel beta-helix, ADPGlc PPase/fructose 6-phosphate structural model, overview [Cupp-Vickery 2008]
Molecular weight in Agrobacterium tumefaciens: 50000 Da (4 * 50000, SDS-PAGE) [Preiss 1978, Ballicora 2002]
pH optimum in Agrobacterium tumefaciens: 7.5 (assay at) [Cupp-Vickery 2008]
Temperature optimum in Agrobacterium tumefaciens: 37 °C (assay at) [Cupp-Vickery 2008]
Thermal stability in Agrobacterium tumefaciens: 50 °C (87% remaining activity of the chimeric enzyme AE contains the N-terminus of Agrobacterium tumefaciens enzyme and the C-terminus of Escherichia coli enzyme, 75% remaining activity of the chimeric enzyme EA contains the N-terminus of Escherichia coli enzyme and the C-terminus of Agrobacterium tumefaciens enzyme and 60% remaining activity of wild-type enzymes) [Ballicora 2002]; 55 °C (65% remaining activity of the chimeric enzyme AE contains the N-terminus of Agrobacterium tumefaciens enzyme and the C-terminus of Escherichia coli enzyme, 70% remaining activity of the chimeric enzyme EA contains the N-terminus of Escherichia coli enzyme and the C-terminus of Agrobacterium tumefaciens enzyme and 90% remaining activity of wild-type enzymes) [Ballicora 2002]; 60 °C (37% remaining activity of the chimeric enzyme AE contains the N-terminus of Agrobacterium tumefaciens enzyme and the C-terminus of Escherichia coli enzyme, 45% remaining activity of the chimeric enzyme EA contains the N-terminus of Escherichia coli enzyme and the C-terminus of Agrobacterium tumefaciens enzyme and 70% remaining activity of wild-type enzymes) [Ballicora 2002]
Storage in Agrobacterium tumefaciens: -20°C, in 50 mM HEPES buffer, pH 8.0, 10% sucrose, 5mM MgCl2, 0.1 mM EDTA, stable for at least 3 months [Ballicora 2002]
Crystal structure in Agrobacterium tumefaciens: sitting-drop vapor-diffusion method using lithium sulfate as a precipitant, 2.0 A resolution, space group I222, crystals with unit-cell parameters a = 92.03, b = 141.251, c = 423.65 A [Cupp-Vickery 2005]; purified recombinant selenomethionyl-labeled enzyme anomalous selenomethionyl derivative, sitting drop vapor diffusion method, lithium sulfate as a precipitant, samples containing 5 mg/ml protein are mixed with an equal volume of 1.5 M lithium sulfate and 100 mM HEPES, pH 7.5, as the mother liquor, 1 week, mother liquor containing 20% v/v glycerol for cryoprotection, X-ray diffraction structure determination and analysis at 2.1 A resolution, modelling with ATP and alpha-D-glucose-1-phosphate bound to the active site, overview [Cupp-Vickery 2008]
Cloning in Agrobacterium tumefaciens: expression of wild-type and two chimeric enzymes [Ballicora 2002]; overexpression of selenomethionyl-labeled wild-type and mutant enzymes in glgC-Escherichia coli cells, strain TGC3 [Cupp-Vickery 2008]
Purification in Agrobacterium tumefaciens: wild-type and two chimeric enzymes [Ballicora 2002]; recombinant selenomethionyl-labeled wild-type and mutant enzymes from glgC-Escherichia coli cells, strain TGC3 [Cupp-Vickery 2008]
Names used in Agrobacterium tumefaciens: ADP-glucose pyrophosphorylase [Cupp-Vickery 2005, Ballicora 2004, Cupp-Vickery 2008]; ADPGlc PPase [Ballicora 2004, Cupp-Vickery 2008]

Protein in Solanum lycopersicum: tomato [Preiss 1978]; agpL1 (O04924), agpL2 (P93229), agpL3 (P93230), Q42882 (agpL1 (O04924): tomato, LS1; agpL2 (P93229): tomato, LS2; agpL3 (P93230): tomato, LS3; Q42882: tomato, small subunit) [Crevillen 2003]; Mill. cv. Laura [Chen 1998]; studied in [Chen 2007, Georgelis 2008a]; AgpL1 (Q15I66) (large subunit isoform L1) [Petreikov 2010]
Natural substrates and products in Solanum lycopersicum: ATP + alpha-D-glucose 1-phosphate <=> diphosphate + ADP-glucose (first unique reaction in synthesis of alpha-1,4-glucosidic linkage) [Preiss 1978]; ATP + alpha-D-glucose 1-phosphate <=> diphosphate + ADP-glucose (one of the main regulatory steps in starch biosynthesis in plants) [Preiss 1978]; ATP + alpha-D-glucose 1-phosphate <=> diphosphate + ADP-glucose (major regulated step in the bacterial glycogen biosynthesis pathway) [Preiss 1978]; ATP + alpha-D-glucose 1-phosphate -> diphosphate + ADP-glucose (key regulatory enzyme of starch biosynthesis) [Chen 1998]; ATP + alpha-D-glucose 1-phosphate <=> ADP-D-glucose + diphosphate [Chen 2007]; ADP-glucose pyrophosphorylase catalyzes a rate-limiting step in starch synthesis [Georgelis 2008a]
Substrates and products in Solanum lycopersicum: ATP + alpha-D-glucose 1-phosphate <=> diphosphate + ADP-glucose [Preiss 1978, Petreikov 2010]; ATP + alpha-D-glucose 1-phosphate -> diphosphate + ADP-glucose [Crevillen 2003, Chen 1998]; diphosphate + ADP-glucose <=> ATP + alpha-D-glucose 1-phosphate [Petreikov 2010]
Metals and ions in Solanum lycopersicum: Mg2+ (requirement) [Preiss 1978]; Mg2+ [Chen 2007]
Activators (+) in Solanum lycopersicum: 1,6-Hexanediol bisphosphate (activation) [Preiss 1978]; 2-keto-3-deoxy phosphogluconate (activation) [Preiss 1978]; 2-oxobutyrate (slight activation, pyruvate analog) [Preiss 1978]; 3-phosphoglycerate (activation) [Preiss 1978]; 3-phosphoglycerate (pH-dependent) [Preiss 1978]; D-fructose 1,6-bisphosphate (allosteric activator) [Preiss 1978]; D-fructose 6-phosphate (activation) [Preiss 1978]; D-ribose 5-phosphate (D-fructose 6-phosphate analog) [Preiss 1978]; deoxyribose 5-phosphate (activation, D-fructose 6-phosphate analog) [Preiss 1978]; glyceraldehyde 3-phosphate [Preiss 1978]; Hydroxypyruvate (slight activation, pyruvate analog) [Preiss 1978]; NADPH [Preiss 1978]; phosphoenolpyruvate (activation) [Preiss 1978]; pyridoxal 5'-phosphate (activation) [Preiss 1978]; pyridoxal 5'-phosphate (allosteric activator) [Preiss 1978]; sedoheptulose 1,7-diphosphate (activation) [Preiss 1978]; 3-phosphoglycerate [Chen 1998]; 3-phosphoglycerate (in leaves 2-3fold, DTT decreases the activation) [Chen 2007]; 3-phosphoglycerate (activation of the heterotetramer comprised of large subunit isoform L1 and small subunit S is almost completely dependent on 3-phosphoglycerate. The heterotetramer comprised of large subunit isoform L3 and small subunit S shows approx. 20% of its maximal activity even in the absence of 3-phosphoglycerate) [Petreikov 2010]
Inhibitors (-) in Solanum lycopersicum: ADP (allosteric inhibitor; not) [Preiss 1978]; AMP (allosteric inhibitor; kinetics; not) [Preiss 1978]; phosphate (allosteric inhibitor; kinetics; plants, algae, cyanobacteriae) [Preiss 1978]; phosphoenolpyruvate [Preiss 1978]; trehalose phosphate [Preiss 1978]; phosphate [Chen 1998]
KM in Solanum lycopersicum: kinetic study [Preiss 1978]; effect of activators on substrate kinetic parameters of bacterial enzymes [Preiss 1978]; 0.05 mM for ATP (pH 7.4, 37°C, leaf enzyme, in presence of 3-phosphoglycerate) [Chen 1998]; 0.086 mM for alpha-D-glucose 1-phosphate (pH 7.4, 37°C, fruit enzyme, in presence of 3-phosphoglycerate) [Chen 1998]; 0.12 mM for ATP (pH 7.4, 37°C, fruit enzyme, in presence of 3-phosphoglycerate) [Chen 1998]; 0.22 mM for alpha-D-glucose 1-phosphate (pH 7.4, 37°C, leaf enzyme, in presence of 3-phosphoglycerate) [Chen 1998]; 0.08 mM for diphosphate (pH 7.8, 37°C, heterotetramer comprised of large subunit isoform L1 and small subunit S) [Petreikov 2010]; 0.12 mM for diphosphate (pH 7.8, 37°C, heterotetramer comprised of large subunit isoform L3 and small subunit S) [Petreikov 2010]; 0.29 mM for alpha-D-glucose 1-phosphate (pH 7.8, 37°C, heterotetramer comprised of large subunit isoform L1 and small subunit S) [Petreikov 2010]; 0.34 mM for ATP (pH 7.8, 37°C, heterotetramer comprised of large subunit isoform L1 and small subunit S) [Petreikov 2010]; 0.41 mM for diphosphate (pH 7.8, 37°C, large subunit isoform L3) [Petreikov 2010]; 0.45 mM for ADP-glucose (pH 7.8, 37°C, heterotetramer comprised of large subunit isoform L1 and small subunit S) [Petreikov 2010]; 0.46 mM for alpha-D-glucose 1-phosphate (pH 7.8, 37°C, heterotetramer comprised of large subunit isoform L3 and small subunit S) [Petreikov 2010]; 0.5 mM for ATP (pH 7.8, 37°C, heterotetramer comprised of large subunit isoform L3 and small subunit S) [Petreikov 2010]; 0.72 mM for ADP-glucose (pH 7.8, 37°C, heterotetramer comprised of large subunit isoform L3 and small subunit S) [Petreikov 2010]; 1.57 mM for ADP-glucose (pH 7.8, 37°C, large subunit isoform L3) [Petreikov 2010]; 2.1 mM for alpha-D-glucose 1-phosphate (pH 7.8, 37°C, large subunit isoform L3) [Petreikov 2010]; 3.6 mM for ATP (pH 7.8, 37°C, large subunit isoform L3) [Petreikov 2010]
Specific activity in Solanum lycopersicum: 65 µmol/min/mg [Chen 1998]
Localisation in Solanum lycopersicum: cytosol (fruit enzyme) [Chen 1998]; plastid (leaf end fruit enzyme) [Chen 1998]
Source tissue in Solanum lycopersicum: endosperm [Preiss 1978]; leaf [Preiss 1978, Crevillen 2003, Chen 1998, Chen 2007]; fruit [Crevillen 2003, Petreikov 2010]; root [Crevillen 2003]; stem [Crevillen 2003]
Variants in Solanum lycopersicum: expression of the large subunit isoforms L1 to L3 in Escherichia coli, in conjunction with small subunit S and individually and kinetic characterisation of the L1/S and L3/S heterotetramers. The recombinant L3 subunit is also active when expressed alone [Petreikov 2010]
Subunits in Solanum lycopersicum: heterotetramer (leaf: x * 50000 + x * 54000 SDS-PAGE, two-dimensional PAGE reveals at least six isoforms of the large subunit and two isoforms of the small subunit, fruit: x * 50000 + x * 51000 SDS-PAGE) [Chen 1998]; tetramer (AGPase is a heterotetramer comprised of two identical large and two identical small subunits in plants) [Georgelis 2008a]
Molecular weight in Solanum lycopersicum: amino acid composition and comparison [Crevillen 2003]; 50000 Da (leaf: x * 50000 + x * 54000 SDS-PAGE, two-dimensional PAGE reveals at least six isoforms of the large subunit and two isoforms of the small subunit, fruit: x * 50000 + x * 51000 SDS-PAGE) [Chen 1998]; 51000 Da (leaf: x * 50000 + x * 54000 SDS-PAGE, two-dimensional PAGE reveals at least six isoforms of the large subunit and two isoforms of the small subunit, fruit: x * 50000 + x * 51000 SDS-PAGE) [Chen 1998]; 54000 Da (leaf: x * 50000 + x * 54000 SDS-PAGE, two-dimensional PAGE reveals at least six isoforms of the large subunit and two isoforms of the small subunit, fruit: x * 50000 + x * 51000 SDS-PAGE) [Chen 1998]; 200000 Da [Chen 1998]
pH optimum in Solanum lycopersicum: 8 (assay at) [Chen 2007]
Temperature optimum in Solanum lycopersicum: 37 °C (assay at) [Chen 2007]
Cloning in Solanum lycopersicum: DNA and amino acid sequence determination and analysis, phylogenetic analysis, and determination and analysis of rates of evolution, the number of duplications in both large and small subunit genes and document changes in the patterns of AGPase evolution over time. The AGPase large subunit family occurs early in the history of land plants, while the earliest small subunit duplication occurs after the divergence of monocots and eudicots. The large subunit also has a larger number of gene duplications than does the small subunit, overview [Georgelis 2008a]; expression in Escherichia coli [Petreikov 2010]
Purification in Solanum lycopersicum: partial [Petreikov 2010]
Names used in Solanum lycopersicum: ADP-glucose pyrophosphorylase [Chen 2007, Georgelis 2008a]; AGPase [Chen 2007, Georgelis 2008a, Petreikov 2010]

Protein in Cereibacter sphaeroides: strains 3244 and JT [Yung 1982, Yung 1981]; studied in [Preiss 1978, Ko 1996, Kaddis 2004, Ballicora 2004]; glgC (Q9RNH7) (glgC (Q9RNH7): 2.4.1) [Meyer 1999]
Natural substrates and products in Cereibacter sphaeroides: ATP + alpha-D-glucose 1-phosphate <=> diphosphate + ADP-glucose (first unique reaction in synthesis of alpha-1,4-glucosidic linkage) [Preiss 1978]; ATP + alpha-D-glucose 1-phosphate <=> diphosphate + ADP-glucose (one of the main regulatory steps in starch biosynthesis in plants) [Preiss 1978]; ATP + alpha-D-glucose 1-phosphate <=> diphosphate + ADP-glucose (major regulated step in the bacterial glycogen biosynthesis pathway) [Preiss 1978]; ATP + alpha-D-glucose 1-phosphate -> diphosphate + ADP-glucose (first committed step in synthesis of ADP-glucose) [Ballicora 2004]
Substrates and products in Cereibacter sphaeroides: ATP + alpha-D-glucose 1-phosphate <=> diphosphate + ADP-glucose [Yung 1982, Yung 1981, Preiss 1978, Ko 1996]; ATP + alpha-D-glucose 1-phosphate -> diphosphate + ADP-glucose [Meyer 1999, Ballicora 2004]
Metals and ions in Cereibacter sphaeroides: Mg2+ (requirement) [Yung 1982, Yung 1981, Preiss 1978, Meyer 1999, Ko 1996]
Activators (+) in Cereibacter sphaeroides: D-fructose 6-phosphate (activation) [Yung 1982, Preiss 1978]; 1,6-Hexanediol bisphosphate (activation) [Preiss 1978]; 2-keto-3-deoxy phosphogluconate (activation) [Preiss 1978]; 2-oxobutyrate (slight activation, pyruvate analog) [Preiss 1978]; 3-phosphoglycerate (activation) [Preiss 1978]; 3-phosphoglycerate (pH-dependent) [Preiss 1978]; D-fructose 1,6-bisphosphate (allosteric activator) [Preiss 1978]; D-ribose 5-phosphate (D-fructose 6-phosphate analog) [Preiss 1978]; deoxyribose 5-phosphate (activation, D-fructose 6-phosphate analog) [Preiss 1978]; glyceraldehyde 3-phosphate [Preiss 1978]; Hydroxypyruvate (slight activation, pyruvate analog) [Preiss 1978]; NADPH [Preiss 1978]; phosphoenolpyruvate (activation) [Preiss 1978]; pyridoxal 5'-phosphate (activation) [Preiss 1978]; pyridoxal 5'-phosphate (allosteric activator) [Preiss 1978]; pyruvate (activation, kinetics) [Preiss 1978]; sedoheptulose 1,7-diphosphate (activation) [Preiss 1978]; AMP (activation at pH 7) [Meyer 1999]; D-fructose 1,6-bisphosphate [Meyer 1999, Ko 1996]; D-fructose 6-phosphate [Meyer 1999, Ko 1996, Ballicora 2004]; pyruvate [Meyer 1999, Ballicora 2004]; 3-phosphoglycerate [Ko 1996]; fructose 6-phosphate (wild-type enzyme is activated, mutant enzyme R33A is insensitive to activation) [Kaddis 2004]; D-fructose 1,6-diphosphate [Ballicora 2004]
Inhibitors (-) in Cereibacter sphaeroides: ADP (allosteric inhibitor; not) [Preiss 1978]; AMP (allosteric inhibitor; kinetics; not) [Preiss 1978]; phosphate (allosteric inhibitor; kinetics; most effective, fructose 6-phosphate reverses) [Preiss 1978]; phosphoenolpyruvate [Preiss 1978]; trehalose phosphate [Preiss 1978]; ADP [Meyer 1999, Ko 1996]; AMP (AMP activation at pH 7, AMP acting as a competitive ligand for an allosteric site at pH 8 where both activators and inhibitors bind and mediate their effect) [Meyer 1999]; phosphate (the presence of 2.5 mM D-fructose 6-phosphate completely prevents phosphate inhibition, in the presence of 1 mM phosphate, inhibition by phosphoenolpyruvate drops to 50%) [Meyer 1999]; phosphoenolpyruvate (in the presence of 1 mM phosphate, inhibition by the 1 mM phosphoenolpyruvate drops to 50%, inhibition is reduced to 20% in the presence of 0.15 mM fructose 6-phosphate) [Meyer 1999]; pyridoxal 5'-phosphate [Meyer 1999]; AMP [Ko 1996, Ballicora 2004]; phosphate [Ko 1996]; diphosphate [Ballicora 2004]
Ki in Cereibacter sphaeroides: 0.23 mM for phosphate (in absence of 0.01 mM fructose 6-phosphate) [Preiss 1978]; 0.7 mM for phosphate (in absence of fructose 6-phosphate) [Preiss 1978]; 2.4 mM for phosphate (in absence of 0.1 mM fructose 6-phosphate) [Preiss 1978]; 0.12 mM for phosphoenolpyruvate (pH 8.0, 37°C) [Meyer 1999]; 0.37 mM for phosphate (pH 8.0, 37°C) [Meyer 1999]; 0.51 mM for ADP (pH 8.0, 37°C) [Meyer 1999]
KM in Cereibacter sphaeroides: kinetic study [Preiss 1978]; effect of activators on substrate kinetic parameters of bacterial enzymes [Preiss 1978]; 0.021 mM for alpha-D-glucose 1-phosphate (pH 8, 37°C, in absence of fructose 6-phosphate) [Meyer 1999]; 0.056 mM for alpha-D-glucose 1-phosphate (pH 8, 37°C, in presence of fructose 6-phosphate) [Meyer 1999]; 0.079 mM for ATP (pH 8, 37°C, in presence of fructose 6-phosphate) [Meyer 1999]; 0.22 mM for ATP (pH 8, 37°C, enzyme modified for 30 min with 5 mM 2,3-butanedione) [Meyer 1999]; 0.4 mM for ATP (pH 8, 37°C, in absence of fructose 6-phosphate) [Meyer 1999]
Specific activity in Cereibacter sphaeroides: 168 µmol/min/mg [Yung 1982]; 172 µmol/min/mg [Meyer 1999]
Post-translational modification in Cereibacter sphaeroides: side-chain modification (chemical modification of the purified enzyme with the arginyl reagents 2,3 butanedione and phenylglyoxal results in desensitation of the enzyme to both activators and inhibitors, affinity to ATP of enzyme modified 30 min with 5 mM 2,3-butanedione increases 3fold in comparison to the unmodified enzyme) [Meyer 1999]
Variants in Cereibacter sphaeroides: R22A (about 15fold decrease in apparent affinity for fructose 6-phosphate compared to that of wild-type) [Kaddis 2004]; R33A (mutant enzyme is insensitive to activation by fructose 6-phosphate) [Kaddis 2004]; R8A (mutant enzyme exhibits reduced fold-activation by fructose 6-phosphate compared to that of wild-type but increased apparent affinity for ATP in the presence of fructose 6-phosphate) [Kaddis 2004]
Subunits in Cereibacter sphaeroides: homotetramer (4 * 46000, SDS-PAGE) [Yung 1982]; homotetramer [Yung 1981, Preiss 1978, Ko 1996]; dimer (2 * 51000) [Meyer 1999]; homotetramer (4 * alpha) [Ballicora 2004]
Molecular weight in Cereibacter sphaeroides: N-terminal sequence and comparison [Yung 1982, Yung 1981, Meyer 1999]; amino acid composition and comparison [Yung 1982, Yung 1981, Preiss 1978, Meyer 1999, Ko 1996]; 46000 Da (4 * 46000, SDS-PAGE) [Yung 1982]; 204000 Da (sucrose density gradient centrifugation) [Yung 1982]; 51000 Da (2 * 51000) [Meyer 1999]; 110000 Da (gel filtration) [Meyer 1999]
Storage in Cereibacter sphaeroides: -80°C, stable for more than 3 months [Meyer 1999]
Purification in Cereibacter sphaeroides: to near homogeneity [Yung 1982]; partial [Preiss 1978]
Names used in Cereibacter sphaeroides: ADP-glucose pyrophosphorylase [Ballicora 2004]; ADPGlc PPase [Ballicora 2004]

Protein in Chlamydomonas reinhardtii: green alga, strain 137C [Iglesias 1994]; studied in [Preiss 1978, Ballicora 2004, Georgelis 2008a]; sta6 (Q42702), STA6 (Q9LLL6) (sta6 (Q42702): large subunit; STA6 (Q9LLL6): small subunit) [Zabawinski 2001]
Reaction and mechanism in Chlamydomonas reinhardtii: ATP + alpha-D-glucose 1-phosphate = diphosphate + ADP-alpha-D-glucose (the small and large subunits of the enzyme define the catalytic and regulatory subunits) [Zabawinski 2001]; ATP + alpha-D-glucose 1-phosphate = diphosphate + ADP-alpha-D-glucose (evidence for circadian clock regulation of the small-subunit mRNA and of corresponding enzyme activity) [Zabawinski 2001]
Natural substrates and products in Chlamydomonas reinhardtii: ATP + alpha-D-glucose 1-phosphate -> diphosphate + ADP-glucose (key regulatory enzyme of starch biosynthesis) [Iglesias 1994, Zabawinski 2001]; ATP + alpha-D-glucose 1-phosphate <=> diphosphate + ADP-glucose (first unique reaction in synthesis of alpha-1,4-glucosidic linkage) [Preiss 1978]; ATP + alpha-D-glucose 1-phosphate <=> diphosphate + ADP-glucose (one of the main regulatory steps in starch biosynthesis in plants) [Preiss 1978]; ATP + alpha-D-glucose 1-phosphate <=> diphosphate + ADP-glucose (major regulated step in the bacterial glycogen biosynthesis pathway) [Preiss 1978]; ATP + alpha-D-glucose 1-phosphate -> diphosphate + ADP-glucose [Zabawinski 2001]; ATP + alpha-D-glucose 1-phosphate -> diphosphate + ADP-glucose (first committed step in synthesis of ADP-glucose) [Ballicora 2004]; ADP-glucose pyrophosphorylase catalyzes a rate-limiting step in starch synthesis [Georgelis 2008a]
Substrates and products in Chlamydomonas reinhardtii: ATP + alpha-D-glucose 1-phosphate -> diphosphate + ADP-glucose [Iglesias 1994, Preiss 1978, Ballicora 2004]; ATP + alpha-D-glucose 1-phosphate <=> diphosphate + ADP-glucose [Preiss 1978]
Metals and ions in Chlamydomonas reinhardtii: Mg2+ (requirement) [Iglesias 1994, Preiss 1978]
Activators (+) in Chlamydomonas reinhardtii: 3-phosphoglycerate (allosteric activation) [Iglesias 1994]; 3-phosphoglycerate (activation) [Iglesias 1994, Preiss 1978]; D-fructose 1,6-bisphosphate [Iglesias 1994]; D-fructose 6-phosphate (activation) [Iglesias 1994, Preiss 1978]; D-fructose 6-phosphate (slight activation) [Iglesias 1994]; D-Glucose 1,6-bisphosphate (slight activation) [Iglesias 1994]; D-glucose 6-phosphate (activation) [Iglesias 1994]; D-glucose 6-phosphate (slight activation) [Iglesias 1994]; NADPH (activation) [Iglesias 1994, Preiss 1978]; NADPH (activation, slight) [Iglesias 1994]; phosphoenolpyruvate (activation) [Iglesias 1994, Preiss 1978]; 1,6-Hexanediol bisphosphate (activation) [Preiss 1978]; 2-keto-3-deoxy phosphogluconate (activation) [Preiss 1978]; 2-oxobutyrate (slight activation, pyruvate analog) [Preiss 1978]; 3-phosphoglycerate (pH-dependent) [Preiss 1978]; D-fructose 1,6-bisphosphate (allosteric activator) [Preiss 1978]; D-ribose 5-phosphate (D-fructose 6-phosphate analog) [Preiss 1978]; deoxyribose 5-phosphate (activation, D-fructose 6-phosphate analog) [Preiss 1978]; glyceraldehyde 3-phosphate [Preiss 1978]; Hydroxypyruvate (slight activation, pyruvate analog) [Preiss 1978]; pyridoxal 5'-phosphate (activation) [Preiss 1978]; pyridoxal 5'-phosphate (allosteric activator) [Preiss 1978]; sedoheptulose 1,7-diphosphate (activation) [Preiss 1978]; 3-phosphoglycerate [Ballicora 2004]
Inhibitors (-) in Chlamydomonas reinhardtii: ADP (1 mM) [Iglesias 1994]; diphosphate (substrate inhibition, 1 mM) [Iglesias 1994]; phosphate (allosteric inhibitor) [Iglesias 1994]; Rabbit antiserum raised against spinach enzyme (not antiserum against E. coli enzyme) [Iglesias 1994]; ADP (allosteric inhibitor; not) [Preiss 1978]; AMP (allosteric inhibitor; kinetics; not) [Preiss 1978]; phosphate (allosteric inhibitor; kinetics; plants, algae, cyanobacteriae) [Preiss 1978]; phosphoenolpyruvate [Preiss 1978]; trehalose phosphate [Preiss 1978]; phosphate [Ballicora 2004]
Ki in Chlamydomonas reinhardtii: 0.054 mM for phosphate (pH 8.0, 37°C, in absence of 3-phosphoglycerate) [Iglesias 1994]; 0.2 mM for phosphate (pH 8.0, 37°C, in presence of 0.25 mM 3-phosphoglycerate) [Iglesias 1994]; 0.53 mM for phosphate (pH 8.0, 37°C, in presence of 2.5 mM 3-phosphoglycerate) [Iglesias 1994]
KM in Chlamydomonas reinhardtii: 0.22 mM for alpha-D-glucose 1-phosphate (pH 8.0, 37°C, kinetic study) [Iglesias 1994]; 0.48 mM for ATP (pH 8.0, 37°C, kinetic study) [Iglesias 1994]; kinetic study [Preiss 1978]; effect of activators on substrate kinetic parameters of bacterial enzymes [Preiss 1978]
Specific activity in Chlamydomonas reinhardtii: 81 µmol/min/mg [Iglesias 1994]
Source tissue in Chlamydomonas reinhardtii: endosperm [Preiss 1978]; leaf [Preiss 1978]
Subunits in Chlamydomonas reinhardtii: heterotetramer (x * 50000 + x * 53000 SDS-PAGE) [Iglesias 1994]; homotetramer [Iglesias 1994, Preiss 1978]; heterotetramer (the small subunit is 50000 Da) [Zabawinski 2001]; heterotetramer [Ballicora 2004]; tetramer (AGPase is a heterotetramer comprised of two identical large and two identical small subunits in plants) [Georgelis 2008a]
Molecular weight in Chlamydomonas reinhardtii: 50000 Da (x * 50000 + x * 53000 SDS-PAGE) [Iglesias 1994]; 53000 Da (x * 50000 + x * 53000 SDS-PAGE) [Iglesias 1994]; 210000 Da (gel filtration) [Iglesias 1994]; amino acid composition and comparison [Zabawinski 2001]
Thermal stability in Chlamydomonas reinhardtii: 60 °C (5 min, inactivation) [Iglesias 1994]
Cloning in Chlamydomonas reinhardtii: mutant less than 0.1% of the wild-type starch content [Zabawinski 2001]; DNA and amino acid sequence determination and analysis, phylogenetic analysis, and determination and analysis of rates of evolution, the number of duplications in both large and small subunit genes and document changes in the patterns of AGPase evolution over time. The AGPase large subunit family occurs early in the history of land plants, while the earliest small subunit duplication occurs after the divergence of monocots and eudicots. The large subunit also has a larger number of gene duplications than does the small subunit, overview [Georgelis 2008a]
Purification in Chlamydomonas reinhardtii: isolation of a starchless mutant lacking enzyme activity [Zabawinski 2001]
Names used in Chlamydomonas reinhardtii: ADP-glucose pyrophosphorylase [Ballicora 2004, Georgelis 2008a]; ADPGlc PPase [Ballicora 2004]; AGPase [Georgelis 2008a]

References:
[Iglesias 1994] Iglesias, A.A.; Charng, Y.Y.; Ball, S.; Preiss, J. Characterization of the kinetic, regulatory, and structural properties of ADP-glucose pyrophosphorylase from Chlamydomonas reinhardtii (1994), Plant Physiol., 104, 1287-1294.
[Yung 1982] Yung, S.G.; Preiss, J. Biosynthesis of bacterial glycogen: purification and structural and immunological properties of Rhodopseudomonas sphaeroides ADPglucose synthetase (1982), J. Bacteriol., 151, 742-749.
[Yung 1981] Yung, S.G.; Preiss, J. Biosynthesis of bacterial glycogen: purification and structural properties of Rhodospirillum tenue adenosine diphosphate glucose synthetase (1981), J. Bacteriol., 147, 101-109.
[Preiss 1978] Preiss, J. Regulation of adenosine diphosphate glucose pyrophosphorylase (1978), Adv. Enzymol. Relat. Areas Mol. Biol., 46, 317-381.
[Zabawinski 2001] Zabawinski, C.; Van Den Koornhuyse, N.; D'Hulst, C.; Schlichting, R.; Giersch, C.; Delrue, B.; Lacroix, J.M.; Preiss, J.; Ball, S. Starchless mutants of Chlamydomonas reinhardtii lack the small subunit of a heterotetrameric ADP-glucose pyrophosphorylase (2001), J. Bacteriol., 183, 1069-1077.
[Ballicora 2002] Ballicora, M.A.; Sesma, J.I.; Iglesias, A.A.; Preiss, J. Characterization of Chimeric ADPglucose Pyrophosphorylases of Escherichia coli and Agrobacterium tumefaciens. Importance of the C-Terminus on the Selectivity for Allosteric Regulators (2002), Biochemistry, 41, 9431-9437.
[Crevillen 2003] Crevillen, P.; Ballicora, M.A.; Merida, A.; Preiss, J.; Romero, J.M. The different large subunit isoforms of Arabidopsis thaliana ADP-glucose pyrophosphorylase confer distinct kinetic and regulatory properties to the heterotetrameric enzyme (2003), J. Biol. Chem., 278, 28508-28515.
[Meyer 1999] Meyer, C.R.; Borra, M.; Igarashi, R.; Lin, Y.S.; Springsteel, M. Characterization of ADP-glucose pyrophosphorylase from Rhodobacter sphaeroides 2.4.1: evidence for the involvement of arginine in allosteric regulation (1999), Arch. Biochem. Biophys., 372, 179-188.
[Ko 1996] Ko, J.H.; Kim, C.H.; Lee, D.S.; Kim, Y.S. Purification and characterization of a thermostable ADP-glucose pyrophosphorylase from Thermus caldophilus GK-24 (1996), Biochem. J., 319, 977-983.
[Chen 1998] Chen, B.Y.; Janes, H.W. Multiple forms of ADP-glucose pyrophosphorylase from tomato leaf (1998), Physiol. Plant., 103, 491-496.
[Cupp-Vickery 2005] Cupp-Vickery, J.R.; Igarashi, R.Y.; Meyer, C.R. Preliminary crystallographic analysis of ADP-glucose pyrophosphorylase from Agrobacterium tumefaciens (2005), Acta Crystallogr. Sect. F, 61, 266-268.
[Kaddis 2004] Kaddis, J.; Zurita, C.; Moran, J.; Borra, M.; Polder, N.; Meyer, C.R.; Gomez, F.A. Estimation of binding constants for the substrate and activator of Rhodobacter sphaeroides adenosine 5'-diphosphate-glucose pyrophosphorylase using affinity capillary electrophoresis (2004), Anal. Biochem., 327, 252-260.
[Ballicora 2004] Ballicora, M.A.; Iglesias, A.A.; Preiss, J. ADP-glucose pyrophosphorylase: A regulatory enzyme for plant starch synthesis (2004), Photosynth. Res., 79, 1-24.
[Chen 2007] Chen, L.S.; Qi, Y.P. Dithiothreitol decreases in vitro activity of ADP-glucose pyrophosphorylase from leaves of apple (Malus domestica Borkh.) and many other plant species (2007), Phytochem. Anal., 18, 300-305.
[Cupp-Vickery 2008] Cupp-Vickery, J.R.; Igarashi, R.Y.; Perez, M.; Poland, M.; Meyer, C.R. Structural analysis of ADP-glucose pyrophosphorylase from the bacterium Agrobacterium tumefaciens (2008), Biochemistry, 47, 4439-4451.
[Georgelis 2008a] Georgelis, N.; Braun, E.L.; Hannah, L.C. Duplications and functional divergence of ADP-glucose pyrophosphorylase genes in plants (2008), BMC Evol. Biol., 8, 232.
[Petreikov 2010] Petreikov, M.; Eisenstein, M.; Yeselson, Y.; Preiss, J.; Schaffer, A.A. Characterization of the AGPase large subunit isoforms from tomato indicates that the recombinant L3 subunit is active as a monomer (2010), Biochem. J., 428, 201-212.